Pathway figure: Illustration of proposed mechanisms of PTS-dependent maltose transport and metabolism
Paper: Regulation of the glv Operon in Bacillus subtilis: YfiA (GlvR)  Is a Positive Regulator of the Operon That Is  Repressed through CcpA and cre. Hiroki Yamamoto, et al. J Bacteriol. 2001 Sep;183(17):5110-5121. PMC95387, FIG. 10

Caption: Illustration of proposed mechanisms of PTS-dependent maltose transport and metabolism. Maltose is also incorporated into cells via an ABC transporter, whose system is explained with the PTS system in Discussion. Thin arrows indicate the metabolic pathway, and thick arrows and perpendicular ones indicate positive and negative controls, respectively. PEP, phosphoenolpyruvate; HTH, helix-turn-helix.
